Automatic matches of the figure's words to Homo sapiens gene names (unchecked): GALNT14, FGFR1, SOX4, FGF2

Caption: Left: the KRAS-PI3K pathway, which is activated in BCCs with high lung-metastatic potential, induces the c-JUN-mediated transcriptional upregulation of GALNT14. GALNT14-expressing BCCs possess the ability to self-renew against lung-derived BMPs, potentially via GALNT14-mediated BMPR O-GalNAcylation, which results in the attenuation of BMP responsiveness and therefore an increase in SOX4 expression. As a result, GALNT14-expressing BCCs can initiate metastatic colonies in the lung parenchyma. Right: To establish macrometastases, GALNT14-expressing BCCs secrete chemokines, which creates a favourable microenvironment by stimulating macrophage infiltration. Furthermore, the O-GalNAcylation of FGFR1 by GALNT14 enables BCCs to exploit macrophage-derived FGFs (for example, FGF2), ensuring their continuous proliferation within the lung microenvironment.
Paper: GALNT14 promotes lung-specific breast cancer metastasis by modulating self-renewal and interaction with the lung microenvironment. Ki-Hoon Song, et al. Nat Commun. 2016;7:13796. PMC5171903, Figure 9
Pathway figure: GALNT14 promotes lung-specific breast cancer metastasis by modulating self-renewal and interaction with the lung microenvironment
